# IFI16
Organism: Homo sapiens

Complexes listed under this subunit:
1. IFI16 x4 [PDB; PDB:3rnu, PDB:3b6y, PDB:8x70, PDB:4qgu, PDB:2oq0]